Muscle cell-specific SWI/SNF ATP-dependent chromatin remodeling complex, ACTL6A-ARID1B-SMARCA2 variant
Organism: Mus musculus
Complex Portal accession: CPX-1242
Also called: muscle cell-specific SWI/SNF ATP-dependent chromatin remodelling complex; muscle cell-specific mammalian SWI/SNF complex; muscle cell-specific SWI/SNF ATP-dependent chromatin remodeling complex; muscle cell-specific BAF ATP-dependent chromatin remodelling complex; muscle cell-specific Brahma complex; muscle cell-specific SWI/SNF complex; muscle cell-specific SWItch/Sucrose Non-Fermentable complex; muscle cell-specific BAF complex; muscle cell-specific BRG1-associated factors complex; muscle cell-specific BRM-associated factors complex; muscle cell-specific mSWI/SNF complex

An ATP-dependent chromatin remodeling complex which is recruited to promoters and enhancers of target genes in muscle cells and alters chromatin structure. The precise process is undefined but the complex appears to reduce the superhelicity of the promoter region DNA around nucleosomes and may produce short DNA loops that are detached from the the nucleosomes, enabling access to the promoter region for a range of transcription factors and the pre-initiation complex (PIC). The complex also plays a role in double-strand break and nucleotide excision repair mechanisms and in the decatenation of newly replicated sister chromatids, a requirement for proper chromosome segregation during mitosis. Also targeted to chromatin by phosphatidylinositol-4,5-bisphosphate which promotes the complex binding to actin filaments. The complex additionally interacts with a range of nuclear receptors and the vitamin D receptor (Vdr, P48281) via Smarcd subunits. SWI/SNF complexes containing DPF3 are specific to muscle cells where they play an essential role in the development of heart and skeletal muscle cells. Also found in brown adipocytes where they regulate gene-expression of brown fat-selective genes. Acts as transcriptional repressor of neuronal genes in non-neuronal cells by interacting with the REST repressor complex and histone deacetylases (HDACs). In this variant of the complex transcriptional activation is probably driven by the presence of the Arid1b subunit. Removes Polycomb repressive complex 1 and 2 (PRC1 & PRC2) resulting in promoter activation via deubiquitination of H2AK119 and demethylation of H3K27. Activates, among others, transcription of oestrogen-responsive genes, glucocorticoid receptor-dependent genes and genes activating the Notch-signalling pathway. The SWI/SNF complexes have been reported as consisting of 8 to 14 subunits. It is likely that the two ATPases, Smarca2/Brm (this complex) and Smarca4/Brg1 (CPX-1243) do not co-occur in the same complex. Smarcd1 (Baf60a) and Smarcd2 (Baf60b) also may not co-occur. The following proteins may be associated with SWI/SNF (BAF) complex variants, with one or more from each family present in any given complex: Dpf2/Baf45d (Q61103), Brd9 (Q3UQU0), Ss18 (Q62280), Bcl11a (Q9QYE3), Bcl11b (Q99PV8), Bcl7a (Q9CXE2), Bcl7b (Q921K9), Bcl7c (O08664). Mutations in several subunits affect tissue and developmental processes such as nervous system and cardiac development and maintenance of pluripotency resulting in tumorigenesis or the development of intellectual disorders.

Properties: MW approximately 2 MDa. May contain 2 instances of each subunit as calculated total MW for all subunits is approximately 1 MDa. While the complex is recruited to chromatin by lineage-specific transcription factors it also binds directly to the DNA via several of its subunits, such as Arid1b, Smarcb1 and Smarce1. Smarce1 also has DNA binding-bending activity. Dpf3 specifically binds acetylated histones 3 and 4: H3K14ac, H3K9ac, H4K5ac, H4K8ac, H4K12ac and H4K16ac.

Gene Ontology: regulation of G1/S transition of mitotic cell cycle (GO:2000045); positive regulation of double-strand break repair (GO:2000781); regulation of nucleotide-excision repair (GO:2000819); brahma complex (GO:0035060); chromatin remodeling (GO:0006338); double-stranded DNA binding (GO:0003690); ATPase activity (GO:0016887); chromatin (GO:0000785); regulation of mitotic metaphase/anaphase transition (GO:0030071); ATP binding (GO:0005524); DNA binding, bending (GO:0008301); phosphatidylinositol-4,5-bisphosphate binding (GO:0005546); positive regulation of cell differentiation (GO:0045597); regulation of transcription from RNA polymerase II promoter (GO:0006357); regulation of G0 to G1 transition (GO:0070316); positive regulation of myoblast differentiation (GO:0045663); ATPase-dependent chromatin remodeler activity (GO:0140658)

Components:
- Arid1b (UniProt E9Q6R4)
- Smarce1 (SWI/SNF-related matrix-associated actin-dependent regulator of chromatin subfamily E member 1, UniProt O54941)
- Dpf3 (Zinc finger protein DPF3, UniProt P58269)
- Actb (Actin, cytoplasmic 1, UniProt P60710)
- Smarcc1 (SWI/SNF complex subunit SMARCC1, UniProt P97496)
- Smarcd1 (SWI/SNF-related matrix-associated actin-dependent regulator of chromatin subfamily D member 1, UniProt Q61466)
- Smarca2 (SWI/SNF-related matrix-associated actin-dependent regulator of chromatin subfamily A member 2, UniProt Q6DIC0)
- Smarcd3 (SWI/SNF-related matrix-associated actin-dependent regulator of chromatin subfamily D member 3, UniProt Q6P9Z1)
- Smarcc2 (SWI/SNF complex subunit SMARCC2, UniProt Q6PDG5)
- Smarcd2 (SWI/SNF-related matrix-associated actin-dependent regulator of chromatin subfamily D member 2, UniProt Q99JR8)
- Smarcb1 (SWI/SNF-related matrix-associated actin-dependent regulator of chromatin subfamily B member 1, UniProt Q9Z0H3)
- Actl6a (Actin-like protein 6A, UniProt Q9Z2N8)

EC: 3.6.4
Evidence: biological system reconstruction evidence based on inference from background scientific knowledge used in manual assertion (ECO:0005547)
References: PMID 11790558, PMID 18809673, PMID 23644491, PMID 11073988, PMID 9843504, PMID 28408647, PMID 10884406, PMID 9845365, PMID 12620226, PMID 28695822